phenol palmitic acid (cpd16013) in ModelSEED biochemistry

formula C23H37O3, charge -1, mass 361.0

BiGG phdca

Formed in:
- phenol palmitic acid [outside] <=> phenol palmitic acid [inside] (rxn10819)
Consumed in:
- ATP + CoA + H+ + phenol palmitic acid <=> PPi + AMP + phenol palmitic coenzyme A (rxn10709)